energy-converting hydrogenase A subunit L
KEGG ortholog K14103
Symbol: ehaL
